onecut3a (ZFIN:ZDB-GENE-050208-744)
GO-CAM causal activity model. Organism: Danio rerio.

Annotated activities:
- onecut3a acts causally upstream of or within liver development [mutant phenotype: PMID 18095340]